Pathway: methylglyoxal degradation
Organism: Nitrobacter hamburgensis (strain DSM 10229 / NCIMB 13809 / X14)

Class: Secondary metabolite metabolism

Sub-pathway: (R)-lactate from methylglyoxal
Step 2 of 2: Hydroxyacylglutathione hydrolase, gene gloB (Nham_0466), UniProt Q1QQZ1, EC 3.1.2.6
  an S-(2-hydroxyacyl)glutathione + H2O = a 2-hydroxy carboxylate + glutathione + H(+) [RHEA:21864]
  Cofactors: Zn(2+)
  Evidence for the pathway: by sequence model
